MNXR132908: unspecific monooxygenase

Reaction: formaldehyde (MNXM1364673) + umbelliferone (MNXM2293) + NADP(+) (MNXM5) + H2O (WATER) = 7-ethoxycoumarin (MNXM39099) + O2 (MNXM735438) + NADPH (MNXM738702)
Not balanced or not checked.
Compounds:
- formaldehyde (MNXM1364673; chebi:16842), CH2O, charge 0, SMILES [H]C([H])=O
- umbelliferone (MNXM2293; chebi:27510), C9H6O3, charge 0, SMILES O=C1C=CC2=CC=C(O)C=C2O1
- NADP(+) (MNXM5; chebi:58349), C21H25N7O17P3, charge -3, SMILES NC(=O)C1=CC=C[N+]([C@@H]2O[C@H](COP(=O)([O-])OP(=O)([O-])OC[C@H]3O[C@@H](N4C=NC5=C4N=CN=C5N)[C@H](OP(=O)([O-])[O-])[C@@H]3O)[C@@H](O)[C@H]2O)=C1
- H2O (WATER; mnx:WATER), H2O, charge 0, SMILES [H]O[H]
- 7-ethoxycoumarin (MNXM39099; chebi:28184), C11H10O3, charge 0, SMILES CCOC1=CC2=C(C=CC(=O)O2)C=C1
- O2 (MNXM735438; chebi:15379), O2, charge 0, SMILES O=O
- NADPH (MNXM738702; chebi:57783), C21H26N7O17P3, charge -4, SMILES NC(=O)C1=CN([C@@H]2O[C@H](COP(=O)([O-])OP(=O)([O-])OC[C@H]3O[C@@H](N4C=NC5=C4N=CN=C5N)[C@H](OP(=O)([O-])[O-])[C@@H]3O)[C@@H](O)[C@H]2O)C=CC1
EC numbers: 1.14.14.1 (unspecific monooxygenase)

The same reaction in each source database:
- SABIO-RK 6728: H+ + NADPH + O2 + 7-Methoxycoumarin = H2O + NADP+ + Formaldehyde + Umbelliferone
